Ortholog: coiled-coil domain-containing protein 25
KEGG ortholog K26405
Symbol: CCDC25

Functional classification
* KEGG Orthology (KO) > Brite Hierarchies > Protein families: signaling and cellular processes > Domain-containing proteins not elsewhere classified
* Domain-containing proteins not elsewhere classified > Other domain-containing proteins > Others

Genes in model organisms
* Homo sapiens (human): CCDC25
* Mus musculus (house mouse): Ccdc25
* Drosophila melanogaster (fruit fly): CG4593
* Caenorhabditis elegans (nematode): Y54G11A.2
* Saccharomyces cerevisiae (budding yeast): JLP2
* Arabidopsis thaliana (thale cress): AT5G11500
* Rattus norvegicus (rat): Ccdc25
* Danio rerio (zebrafish): ccdc25
* Oryza sativa japonica (Japanese rice): 4324627, 4338131

References
* Yang L et al. DNA of neutrophil extracellular traps promotes cancer metastasis via CCDC25. Nature 583:133-138 (2020) PMID:32528174
